EC 3.2.1.45: glucosylceramidase (BRENDA) (part 3 of 7)
Reaction: a D-glucosyl-N-acylsphingosine + H2O = D-glucose + a ceramide

Huang, W.; Zheng, W.; Urban, D.J.; Inglese, J.; Sidransky, E.; Austin, C.P.; Thomas, C.J. N4-phenyl modifications of N2-(2-hydroxyl)ethyl-6-(pyrrolidin-1-yl)-1,3,5-triazine-2,4-diamines enhance glucocerebrosidase inhibition by small molecules with potential as chemical chaperones for Gaucher disease (2007), Bioorg. Med. Chem. Lett., 17, 5783-5789.
Organisms: Homo sapiens
IC50: 0.000031 mM for N-(4-methyl-2-morpholinoquinolin-6-yl)cyclohexanecarboxamide; 0.00007 mM for N-(5-ethyl-1,3,4-thiadiazol-2-yl)-4-(phenylsulfonamido)benzamide; 0.00033 mM for 2-([4-[(2-tert-butoxyphenyl)amino]-6-pyrrolidin-1-yl-1,3,5-triazin-2-yl]amino)ethanol; 0.00037 mM for 4-benzyl-2-([4-[(2-hydroxyethyl)amino]-6-pyrrolidin-1-yl-1,3,5-triazin-2-yl]amino)phenol; 0.0007 mM for 2-(4-(5-chloro-2-methoxyphenylamino)-6-(pyrrolidin-1-yl)-1,3,5-triazin-2-ylamino)ethanol; 0.00073 mM for 4-chloro-2-([4-[(2-hydroxyethyl)amino]-6-pyrrolidin-1-yl-1,3,5-triazin-2-yl]amino)phenol; 0.00077 mM for 2-([4-[(2-ethoxyphenyl)amino]-6-pyrrolidin-1-yl-1,3,5-triazin-2-yl]amino)ethanol; 0.00096 mM for 2-([4-[(5-chloro-2-ethoxyphenyl)amino]-6-pyrrolidin-1-yl-1,3,5-triazin-2-yl]amino)ethanol; 0.00104 mM for 2-([4-[(2-tert-butoxy-5-chlorophenyl)amino]-6-pyrrolidin-1-yl-1,3,5-triazin-2-yl]amino)ethanol; 0.00108 mM for 2-([4-[(2-methoxyphenyl)amino]-6-pyrrolidin-1-yl-1,3,5-triazin-2-yl]amino)ethanol; 0.00153 mM for 2-([4-[(2,5-dimethoxyphenyl)amino]-6-pyrrolidin-1-yl-1,3,5-triazin-2-yl]amino)ethanol; 0.002 mM for 2-([4-[(2-hydroxyethyl)amino]-6-pyrrolidin-1-yl-1,3,5-triazin-2-yl]amino)phenol; 0.00222 mM for 2-([4-[(5-benzyl-2-methoxyphenyl)amino]-6-pyrrolidin-1-yl-1,3,5-triazin-2-yl]amino)ethanol; 0.00231 mM for 2-([4-azetidin-1-yl-6-[(2-methoxyphenyl)amino]-1,3,5-triazin-2-yl]amino)ethanol; 0.00239 mM for 2-[(4-[[2-(methylsulfanyl)phenyl]amino]-6-pyrrolidin-1-yl-1,3,5-triazin-2-yl)amino]ethanol; 0.00265 mM for 2-[(4-[[2-methoxy-5-(trifluoromethyl)phenyl]amino]-6-pyrrolidin-1-yl-1,3,5-triazin-2-yl)amino]ethanol; 0.00334 mM for 2-[(4-pyrrolidin-1-yl-6-[[2-(trifluoromethoxy)phenyl]amino]-1,3,5-triazin-2-yl)amino]ethanol; 0.00344 mM for 2-[(4-[[5-chloro-2-(1-methylethoxy)phenyl]amino]-6-pyrrolidin-1-yl-1,3,5-triazin-2-yl)amino]ethanol; 0.00394 mM for 2-([4-[(2-methylphenyl)amino]-6-pyrrolidin-1-yl-1,3,5-triazin-2-yl]amino)ethanol; 0.0049 mM for 2-([4-[(2,4-dimethoxyphenyl)amino]-6-pyrrolidin-1-yl-1,3,5-triazin-2-yl]amino)ethanol; 0.0061 mM for 2-([4-(butylamino)-6-[(2-methoxyphenyl)amino]-1,3,5-triazin-2-yl]amino)ethanol; 0.00619 mM for 2-([4-[(3-methylphenyl)amino]-6-pyrrolidin-1-yl-1,3,5-triazin-2-yl]amino)ethanol; 0.00634 mM for 2-([4-[(4-chlorophenyl)amino]-6-pyrrolidin-1-yl-1,3,5-triazin-2-yl]amino)ethanol; 0.00669 mM for 2-([4-[(3-chlorophenyl)amino]-6-pyrrolidin-1-yl-1,3,5-triazin-2-yl]amino)ethanol; 0.0068 mM for 1-([4-[(2-methoxyphenyl)amino]-6-pyrrolidin-1-yl-1,3,5-triazin-2-yl]amino)-3-phenylpropan-2-ol; 0.0075 mM for 2-([4-(3,3-difluoropyrrolidin-1-yl)-6-[(2-methoxyphenyl)amino]-1,3,5-triazin-2-yl]amino)ethanol; 0.00777 mM for N-butyl-N'-(5-chloro-2-methoxyphenyl)-6-pyrrolidin-1-yl-1,3,5-triazine-2,4-diamine; 0.00825 mM for 2-([4-[(3-methoxyphenyl)amino]-6-pyrrolidin-1-yl-1,3,5-triazin-2-yl]amino)ethanol; 0.0088 mM for 2-([4-[(4-methoxyphenyl)amino]-6-pyrrolidin-1-yl-1,3,5-triazin-2-yl]amino)ethanol; 0.01004 mM for 2-([4-[(4-methylphenyl)amino]-6-pyrrolidin-1-yl-1,3,5-triazin-2-yl]amino)ethanol; 0.01213 mM for 2-([4-[(5-chloro-2-methoxyphenyl)amino]-6-morpholin-4-yl-1,3,5-triazin-2-yl]amino)ethanol; 0.01647 mM for 2-[[4-(phenylamino)-6-pyrrolidin-1-yl-1,3,5-triazin-2-yl]amino]ethanol; 0.0188 mM for 2-([4-(benzylamino)-6-[(2-methoxyphenyl)amino]-1,3,5-triazin-2-yl]amino)ethanol; 0.0207 mM for 1-([4-[(2-methoxyphenyl)amino]-6-pyrrolidin-1-yl-1,3,5-triazin-2-yl]amino)propan-2-ol; 0.02167 mM for 2-[(4-[[2-(benzyloxy)phenyl]amino]-6-pyrrolidin-1-yl-1,3,5-triazin-2-yl)amino]ethanol; 0.02897 mM for 2-([4-[(2-chlorophenyl)amino]-6-pyrrolidin-1-yl-1,3,5-triazin-2-yl]amino)ethanol; 0.0311 mM for 2-([4-[(5-chloro-2-methoxyphenyl)amino]-6-piperidin-1-yl-1,3,5-triazin-2-yl]amino)ethanol; 0.0314 mM for 2-([4-[(2-phenoxyphenyl)amino]-6-pyrrolidin-1-yl-1,3,5-triazin-2-yl]amino)ethanol
Names used: glucocerebrosidase

Boucheron, C.; Toumieux, S.; Compain, P.; Martin, O.R.; Ikeda, K.; Asano, N. Synthesis of 4-O-glycosylated 1-deoxynojirimycin derivatives as disaccharide mimics-based inhibitors of human beta-glucocerebrosidase (2007), Carbohydr. Res., 342, 1960-1965.
Organisms: Homo sapiens
Substrates and products: 4-methylumbelliferyl-beta-D-glucopyranoside + H2O -> methylumbelliferone + beta-D-glucose
Inhibitors (-): 4-O-(beta-D-glucopyranosyl)-N-butyl-2-O-butyl-1,5-dideoxy-1,5-imino-D-glucitol; iminoglycolipid; not inhibited by 4-O-(beta-D-glucopyranosyl)-N-butyl-1,5-dideoxy-1,5-imino-D-glucitol; N-butyl-deoxynojirimycin (Zavesca); N-nonyl-1-deoxynojirimycin
Names used: beta-glucocerebrosidase; Ceredase; Gcase; glucosylceramide beta-glucosidase

Chang, H.H.; Asano, N.; Ishii, S.; Ichikawa, Y.; Fan, J.Q. Hydrophilic iminosugar active-site-specific chaperones increase residual glucocerebrosidase activity in fibroblasts from Gaucher patients (2006), FEBS J., 273, 4082-4092.
Organisms: Homo sapiens
Substrates and products: 4-methylumbelliferyl-beta-D-glucopyranoside + H2O -> methylumbelliferone + beta-D-glucose
Inhibitors (-): 1,4-dideoxy-1,4-imino-D-arabinitol; 1,5-dideoxy-1,5-iminoxylitol (potent inhibitor); 1-deoxynojirimycin; 2R,5R-dihydroxymethyl-3R,4R-dihydroxypyrrolidine; calystegine A3 (potent inhibitor); calystegine A5; calystegine B1 (potent inhibitor); calystegine B2 (potent inhibitor); calystegine B3; calystegine B4; calystegine C1 (potent inhibitor); castanospermine; isofagomine (potent inhibitor); N-butyl-1-deoxynojirimycin; N-butylisofagomine; N-dodecyl-1-deoxynojirimycin (potent inhibitor); N-methylcalystegine B2; nojirimycin bisulfite
IC50: 0.00004 mM for isofagomine (in 0.1 M citrate buffer (pH 5.2), using 4-methylumbelliferyl-beta-D-glucopyranoside as substrate); 0.00005 mM for N-dodecyl-1-deoxynojirimycin (in 0.1 M citrate buffer (pH 5.2), using 4-methylumbelliferyl-beta-D-glucopyranoside as substrate); 0.001 mM for calystegine B2 (in 0.1 M citrate buffer (pH 5.2), using 4-methylumbelliferyl-beta-D-glucopyranoside as substrate); 0.0023 mM for 1,5-dideoxy-1,5-iminoxylitol (in 0.1 M citrate buffer (pH 5.2), using 4-methylumbelliferyl-beta-D-glucopyranoside as substrate); 0.0025 mM for calystegine B1 (in 0.1 M citrate buffer (pH 5.2), using 4-methylumbelliferyl-beta-D-glucopyranoside as substrate); 0.0025 mM for calystegine C1 (in 0.1 M citrate buffer (pH 5.2), using 4-methylumbelliferyl-beta-D-glucopyranoside as substrate); 0.0031 mM for calystegine A3 (in 0.1 M citrate buffer (pH 5.2), using 4-methylumbelliferyl-beta-D-glucopyranoside as substrate); 0.019 mM for castanospermine (in 0.1 M citrate buffer (pH 5.2), using 4-methylumbelliferyl-beta-D-glucopyranoside as substrate); 0.028 mM for nojirimycin bisulfite (in 0.1 M citrate buffer (pH 5.2), using 4-methylumbelliferyl-beta-D-glucopyranoside as substrate); 0.031 mM for calystegine A5 (in 0.1 M citrate buffer (pH 5.2), using 4-methylumbelliferyl-beta-D-glucopyranoside as substrate); 0.044 mM for N-butyl-isofagomine (in 0.1 M citrate buffer (pH 5.2), using 4-methylumbelliferyl-beta-D-glucopyranoside as substrate); 0.076 mM for calystegine B3 (in 0.1 M citrate buffer (pH 5.2), using 4-methylumbelliferyl-beta-D-glucopyranoside as substrate); 0.082 mM for calystegine B4 (in 0.1 M citrate buffer (pH 5.2), using 4-methylumbelliferyl-beta-D-glucopyranoside as substrate); 0.16 mM for 1,4-dideoxy-1,4-imino-D-arabinitol (in 0.1 M citrate buffer (pH 5.2), using 4-methylumbelliferyl-beta-D-glucopyranoside as substrate); 0.24 mM for 1-deoxynojirimycin (in 0.1 M citrate buffer (pH 5.2), using 4-methylumbelliferyl-beta-D-glucopyranoside as substrate); 0.27 mM for N-butyl-1-deoxynojirimycin (in 0.1 M citrate buffer (pH 5.2), using 4-methylumbelliferyl-beta-glucopyranoside as substrate); 0.28 mM for 2R,5R-dihydroxymethyl-3R,4R-dihydroxypyrrolidine (in 0.1 M citrate buffer (pH 5.2), using 4-methylumbelliferyl-beta-D-glucopyranoside as substrate); 0.32 mM for N-methyl-calystegine B2 (in 0.1 M citrate buffer (pH 5.2), using 4-methylumbelliferyl-beta-D-glucopyranoside as substrate)
Source tissue: fibroblast
Post-translational modification: glycoprotein
Variants: N370S (Gaucher disease-causing mutation)
Names used: Ceredase; Gcase; glucocerebrosidase

Van Patten, S.M.; Hughes, H.; Huff, M.R.; Piepenhagen, P.A.; Waire, J.; Qiu, H.; Ganesa, C.; Reczek, D.; Ward, P.V.; Kutzko, J.P.; Edmunds, T. Effect of mannose chain length on targeting of glucocerebrosidase for enzyme replacement therapy of Gaucher disease (2007), Glycobiology, 17, 467-478.
Organisms: Homo sapiens
Cloning: expressed in CHO cells and Tn-5 cells
Names used: Cerezyme; Gcase; glucocerebrosidase; Imiglucerase

Boot, R.G.; Verhoek, M.; Donker-Koopman, W.; Strijland, A.; van Marle, J.; Overkleeft, H.S.; Wennekes, T.; Aerts, J.M. Identification of the non-lysosomal glucosylceramidase as beta-glucosidase 2 (2007), J. Biol. Chem., 282, 1305-1312.
Organisms: Homo sapiens
Substrates and products: 4-methylumbelliferyl-beta-D-glucopyranoside + H2O -> methylumbelliferone + beta-D-glucose; C6-NBD-glucosylceramide + H2O -> ?
Inhibitors (-): not inhibited by conduritol B epoxide; N-(5-adamantane-1-yl-methoxy)pentyl-deoxynojirimycin (extremely potent inhibitor for GBA2); N-butyldeoxynojirimycin (extremely potent inhibitor for GBA2)
Localisation: cell surface
Source tissue: spleen
Cloning: expressed in COS-7 cells
Names used: beta-glucosidase 2; bile acid beta-glucosidase; GBA2; NLGase; non-lysosomal glucosylceramidase

Brumshtein, B.; Greenblatt, H.M.; Butters, T.D.; Shaaltiel, Y.; Aviezer, D.; Silman, I.; Futerman, A.H.; Sussman, J.L. Crystal structures of complexes of N-butyl- and N-nonyl-deoxynojirimycin bound to acid beta-glucosidase: insights into the mechanism of chemical chaperone action in Gaucher disease (2007), J. Biol. Chem., 282, 29052-29058.
Organisms: Homo sapiens
Protein: GBA1 (P04062)
Inhibitors (-): N-butyldeoxynojirimycin (Zavesca); N-nonyldeoxynojirimycin
Crystal structure: cocrystallization with inhibitors using the micro-batch technique, with 0.2 M (NH4)2SO4/0.1 M Tris, pH 6.5, 25% (w/v) polyethylene glycol 3350 or 0.2 M NH4COOCH3/0.1 M HEPES, pH 7.5, 25% (w/v) polyethyleneglycol 3350
Cloning: expressed in cultured plant cells
Names used: acid beta-glucosidase; GlcCerase

Hayashi, Y.; Okino, N.; Kakuta, Y.; Shikanai, T.; Tani, M.; Narimatsu, H.; Ito, M. Klotho-related protein is a novel cytosolic neutral beta-glycosylceramidase (2007), J. Biol. Chem., 282, 30889-30900.
Organisms: Homo sapiens
Substrates and products: (6-[N-(7-nitrobenz-2-oxa-1,3 diazol-4-yl)amino]hexanoyl)-beta-D-glucosylceramide + H2O -> (6-[N-(7-nitrobenz-2-oxa-1,3 diazol-4-yl)amino]hexanoyl)sphingosine + D-glucose; 4-methylumbelliferyl-beta-D-galactopyranoside + H2O -> methylumbelliferone + beta-D-galactose; 4-methylumbelliferyl-beta-D-glucopyranoside + H2O -> methylumbelliferone + beta-D-glucose; 6-[N-(7-nitrobenz-2-oxa-1,3 diazol-4-yl)amino]hexanoyl)-beta-D-galactosylceramide + H2O -> 6-[N-(7-nitrobenz-2-oxa-1,3 diazol-4-yl)amino]hexanoyl)ceramide + D-galactose; C18-galactosylceramide + H2O -> ?; C18-glucosylceramide + H2O -> ?; glucocerebroside + H2O -> beta-D-glucose + ceramide
KM: 0.00204 mM for (6-[N-(7-nitrobenz-2-oxa-1,3 diazol-4-yl)amino]hexanoyl)-beta-D-galactosylceramide (in 50 mM MES buffer, pH 6.0, at 37°C); 0.00464 mM for (6-[N-(7-nitrobenz-2-oxa-1,3 diazol-4-yl)amino]hexanoyl)-beta-D-glucosylceramide (in 50 mM MES buffer, pH 6.0, at 37°C); 0.00924 mM for C18-galactosylceramide (in 50 mM MES buffer, pH 6.0, at 37°C); 0.01367 mM for C18-glucosylceramide (in 50 mM MES buffer, pH 6.0, at 37°C); 0.04928 mM for 4-methylumbelliferyl-beta-D-glucopyranoside (in 50 mM MES buffer, pH 6.0, at 37°C); 0.1445 mM for 4-methylumbelliferyl-beta-D-galactopyranoside (in 50 mM MES buffer, pH 6.0, at 37°C)
kcat: 0.007 s-1 for C18-glucosylceramide (in 50 mM MES buffer, pH 6.0, at 37°C); 0.03 s-1 for (6-[N-(7-nitrobenz-2-oxa-1,3 diazol-4-yl)amino]hexanoyl)-beta-D-galactosylceramide (in 50 mM MES buffer, pH 6.0, at 37°C); 0.12 s-1 for (6-[N-(7-nitrobenz-2-oxa-1,3 diazol-4-yl)amino]hexanoyl)-beta-D-glucosylceramide (in 50 mM MES buffer, pH 6.0, at 37°C); 1.23 s-1 for 4-methylumbelliferyl-beta-D-glucopyranoside (in 50 mM MES buffer, pH 6.0, at 37°C); 1.57 s-1 for 4-methylumbelliferyl-beta-D-galactopyranoside (in 50 mM MES buffer, pH 6.0, at 37°C)
Localisation: cytosol
Source tissue: fibroblast
pH optimum: 5
Crystal structure: hanging drop vapour diffusion method with 0.1 M Tris-HCl buffer, pH 8.5, containing 0.2 M magnesium chloride, 27.5% PEG 3350, 5% glycerol, 0.5 M glucose or 0.5 M galactose
Cloning: expressed in Escherichia coli BL21(DE3)pLysS cells
Purification: Hi-Trap Chelating HP column chromatography and Superdex 200 10/300 gel filtration
Names used: beta-glycosylceramidase; Gcase; Klotho-related protein; KLrP; neutral beta-glycosylceramidase

Walden, C.M.; Sandhoff, R.; Chuang, C.C.; Yildiz, Y.; Butters, T.D.; Dwek, R.A.; Platt, F.M.; van der Spoel, A.C. Accumulation of glucosylceramide in murine testis, caused by inhibition of beta-glucosidase 2: implications for spermatogenesis (2007), J. Biol. Chem., 282, 32655-32664.
Organisms: Mus musculus
Substrates and products: 4-methylumbelliferyl-beta-D-glucopyranoside + H2O -> methylumbelliferone + glucose; glucosylceramide + H2O -> beta-D-glucose + ceramide
Inhibitors (-): N-carboxynonyldeoxynojirimycin; N-dodecyldeoxynojirimycin
IC50: 0.00014 mM for N-carboxy-nonyldeoxynojirimycin; 0.0229 mM for N-dodecyl-deoxynojirimycin
Source tissue: testis
Names used: beta-glucosidase 2; GBA2; microsomal bile acid beta-glucosidase; non-lysosomal glucosylceramidase

Alfonso, P.; Aznarez, S.; Giralt, M.; Pocovi, M.; Giraldo, P.; Giraldo, P. Mutation analysis and genotype/phenotype relationships of Gaucher disease patients in Spain (2007), J. Hum. Genet., 52, 391-396.
Organisms: Homo sapiens
Protein: GBA1 (P04062)
Names used: GBA; glucocerebrosidase

Sun, Y.; Quinn, B.; Xu, Y.H.; Leonova, T.; Witte, D.P.; Grabowski, G.A. Conditional expression of human acid beta-glucosidase improves the visceral phenotype in a Gaucher disease mouse model (2006), J. Lipid Res., 47, 2161-2170.
Organisms: Homo sapiens
Inhibitors (-): conduritol B epoxide (irreversible inhibitor)
Variants: V394L/V394L (8% of wild type activity)
Cloning: expressed in Mus musculus liver
Names used: acid beta-glucosidase; Gcase; Imiglucerase

Zubrzycki, I.Z.; Borcz, A.; Wiacek, M.; Hagner, W. The studies on substrate, product and inhibitor binding to a wild-type and neuronopathic form of human acid-beta-glucosidase (2007), J. Mol. Model., 13, 1133-1139.
Organisms: Homo sapiens
Protein: GBA1 (P04062)
Substrates and products: glucosylceramide + H2O -> beta-D-glucose + ceramide
Inhibitors (-): (1R,2R,3S,4S,5R,6S)-7-oxabicyclo[4.1.0]heptane-2,3,4,5-tetrol
Names used: acid-beta-glucosidase

Ziegler, S.G.; Eblan, M.J.; Gutti, U.; Hruska, K.S.; Stubblefield, B.K.; Goker-Alpan, O.; LaMarca, M.E.; Sidransky, E. Glucocerebrosidase mutations in Chinese subjects from Taiwan with sporadic Parkinson disease (2007), Mol. Genet. Metab., 91, 195-200.
Organisms: Homo sapiens
Variants: D409H (mutation present in humans with Gaucher disease); L174P (mutation present in humans with Gaucher disease); L444P (mutation present in humans with Gaucher disease); Q497R (mutation present in humans with Gaucher disease)
Names used: GBA; glucocerebrosidase

Goker-Alpan, O.; Giasson, B.I.; Eblan, M.J.; Nguyen, J.; Hurtig, H.I.; Lee, V.M.; Trojanowski, J.Q.; Sidransky, E. Glucocerebrosidase mutations are an important risk factor for Lewy body disorders (2006), Neurology, 67, 908-910.
Organisms: Homo sapiens
Source tissue: brain
Names used: GDA; glucocerebrosidase

Steet, R.A.; Chung, S.; Wustman, B.; Powe, A.; Do, H.; Kornfeld, S.A. The iminosugar isofagomine increases the activity of N370S mutant acid beta-glucosidase in Gaucher fibroblasts by several mechanisms (2006), Proc. Natl. Acad. Sci. USA, 103, 13813-13818.
Organisms: Homo sapiens
Substrates and products: 4-methylumbelliferyl-beta-D-glucopyranoside + H2O -> methylumbelliferone + beta-D-glucose
Activators (+): isofagomine (GlcCerase activity is enhanced in normal fibroblasts 1.3fold after treatment with 0.03 mM isofagomine for 5 days)
Inhibitors (-): isofagomine
IC50: 0.000005 mM for isofagomine (wild type enzyme, at pH 7.2); 0.000009 mM for isofagomine (wild type enzyme, at pH 6.4); 0.000018 mM for isofagomine (mutant enzyme N370S, at pH 5.2); 0.000026 mM for isofagomine (mutant enzyme N370S, at pH 6.4); 0.00003 mM for isofagomine (wild type enzyme, at pH 5.2); 0.000128 mM for isofagomine (mutant enzyme N370S, at pH 7.2)
Localisation: lysosome
Source tissue: CCD-43Sk cell; fibroblast
Variants: N370S (decreased activity)
Names used: GlcCerase

Zheng, W.; Padia, J.; Urban, D.J.; Jadhav, A.; Goker-Alpan, O.; Simeonov, A.; Goldin, E.; Auld, D.; LaMarca, M.E.; Inglese, J.; Austin, C.P.; Sidransky, E. Three classes of glucocerebrosidase inhibitors identified by quantitative high-throughput screening are chaperone leads for Gaucher disease (2007), Proc. Natl. Acad. Sci. USA, 104, 13192-13197.
Organisms: Homo sapiens
Substrates and products: 4-methylumbelliferyl-beta-D-glucopyranoside + H2O -> methylumbelliferone + glucose
Inhibitors (-): (1R,2R,3S,4S,5R,6S)-7-oxabicyclo[4.1.0]heptane-2,3,4,5-tetrol; 2-(4-(5-chloro-2-methoxyphenylamino)-6-(pyrrolidin-1-yl)-1,3,5-triazin-2-ylamino)ethanol; 2-([4-[(3-methylphenyl)amino]-6-morpholin-4-yl-1,3,5-triazin-2-yl]amino)ethanol; 2-([4-[(3-methylphenyl)amino]-6-pyrrolidin-1-yl-1,3,5-triazin-2-yl]amino)ethanol; 2-([4-[(4-chlorophenyl)amino]-6-morpholin-4-yl-1,3,5-triazin-2-yl]amino)ethanol; 2-([4-[(4-chlorophenyl)amino]-6-pyrrolidin-1-yl-1,3,5-triazin-2-yl]amino)ethanol; 2-[[4-(prop-2-en-1-ylamino)-6-pyrrolidin-1-yl-1,3,5-triazin-2-yl]amino]ethanol; 4-methyl-N-(4-methyl-2-morpholin-4-ylquinolin-6-yl)cyclohexanecarboxamide; 4-methyl-N-(4-methyl-2-piperidin-1-ylquinolin-6-yl)cyclohexanecarboxamide; 4-methyl-N-[4-methyl-2-(4-methylpiperidin-1-yl)quinolin-6-yl]cyclohexanecarboxamide; 4-methyl-N-[4-methyl-2-(4-pyrimidin-4-ylpiperazin-1-yl)-1,2-dihydroquinolin-6-yl]cyclohexanecarboxamide; 4-[[(4-chlorophenyl)sulfonyl]amino]-N-(2,5-dihydro-1,3-thiazol-2-yl)benzamide; isofagomine; N-(2,5-dihydro-1,3-thiazol-2-yl)-4-[methyl(phenylsulfonyl)amino]benzamide; N-(4-methyl-2-morpholin-4-ylquinolin-6-yl)-4-propylcyclohexanecarboxamide; N-(4-methyl-2-morpholin-4-ylquinolin-6-yl)cyclopropanecarboxamide; N-(4-methyl-2-morpholinoquinolin-6-yl)cyclohexanecarboxamide; N-(5-ethyl-1,3,4-thiadiazol-2-yl)-4-(phenylsulfonamido)benzamide; N-(5-ethyl-1,3,4-thiadiazolidin-2-yl)-4-[methyl(phenylsulfonyl)amino]benzamide; N-(5-methylisoxazol-3-yl)-4-(phenylsulfonamido)benzamide; N-(5-methylisoxazol-3-yl)-4-[methyl(phenylsulfonyl)amino]benzamide; N-benzyl-4-[(phenylsulfonyl)amino]benzamide; N-butyl-4-[(phenylsulfonyl)amino]benzamide; N-butyldeoxynojirimycin; N-hydroxy-6-pyrrolidin-1-yl-1,3,5-triazine-2,4-diamine; N-nonyldeoxynojirimycin; N-phenyl-4-[(phenylsulfonyl)amino]benzamide; N-[2-(diethylamino)-4-methyl-1,2-dihydroquinolin-6-yl]-4-methylcyclohexanecarboxamide; N-[2-[(3-chlorophenyl)amino]-4-methyl-1,2-dihydroquinolin-6-yl]-4-methylcyclohexanecarboxamide
IC50: 0.000031 mM for N-(4-methyl-2-morpholinoquinolin-6-yl)cyclohexanecarboxamide; 0.000063 mM for 4-methyl-N-(4-methyl-2-morpholin-4-ylquinolin-6-yl)cyclohexanecarboxamide; 0.000103 mM for N-(5-ethyl-1,3,4-thiadiazol-2-yl)-4-(phenylsulfonamido)benzamide; 0.000133 mM for N-(4-methyl-2-morpholin-4-ylquinolin-6-yl)-4-propylcyclohexanecarboxamide; 0.000168 mM for N-(5-methylisoxazol-3-yl)-4-(phenylsulfonamido)benzamide; 0.000183 mM for N-(4-methyl-2-morpholin-4-ylquinolin-6-yl)cyclopropanecarboxamide; 0.000268 mM for 4-methyl-N-[4-methyl-2-(4-methylpiperidin-1-yl)quinolin-6-yl]cyclohexanecarboxamide; 0.00043 mM for 2-(4-(5-chloro-2-methoxyphenylamino)-6-(pyrrolidin-1-yl)-1,3,5-triazin-2-ylamino)ethanol; 0.000452 mM for 4-methyl-N-(4-methyl-2-piperidin-1-ylquinolin-6-yl)cyclohexanecarboxamide; 0.00106 mM for N-[2-(diethylamino)-4-methyl-1,2-dihydroquinolin-6-yl]-4-methylcyclohexanecarboxamide; 0.00129 mM for 4-[[(4-chlorophenyl)sulfonyl]amino]-N-(2,5-dihydro-1,3-thiazol-2-yl)benzamide; 0.00245 mM for 4-methyl-N-[4-methyl-2-(4-pyrimidin-4-ylpiperazin-1-yl)-1,2-dihydroquinolin-6-yl]cyclohexanecarboxamide; 0.00296 mM for N-(5-ethyl-1,3,4-thiadiazolidin-2-yl)-4-[methyl(phenylsulfonyl)amino]benzamide; 0.00431 mM for 2-([4-[(3-methylphenyl)amino]-6-pyrrolidin-1-yl-1,3,5-triazin-2-yl]amino)ethanol; 0.00646 mM for N-phenyl-4-[(phenylsulfonyl)amino]benzamide; 0.00773 mM for 2-([4-[(4-chlorophenyl)amino]-6-pyrrolidin-1-yl-1,3,5-triazin-2-yl]amino)ethanol; 0.0167 mM for (1R,2R,3S,4S,5R,6S)-7-oxabicyclo[4.1.0]heptane-2,3,4,5-tetrol; 0.0246 mM for N-butyl-4-[(phenylsulfonyl)amino]benzamide; 0.0252 mM for N-(5-methylisoxazol-3-yl)-4-[methyl(phenylsulfonyl)amino]benzamide; 0.0344 mM for N-(2,5-dihydro-1,3-thiazol-2-yl)-4-[methyl(phenylsulfonyl)amino]benzamide; 0.0465 mM for 2-([4-[(4-chlorophenyl)amino]-6-morpholin-4-yl-1,3,5-triazin-2-yl]amino)ethanol; 0.0477 mM for 2-([4-[(3-methylphenyl)amino]-6-morpholin-4-yl-1,3,5-triazin-2-yl]amino)ethanol; 0.1 mM for N-benzyl-4-[(phenylsulfonyl)amino]benzamide (IC50 above 0.1 mM)
KM: 0.862 mM for 4-methylumbelliferyl-beta-D-glucopyranoside (in 50 mM citric acid, KH2PO4 (pH 5.9), 10 mM sodium taurocholate, and 0.01% Tween 20, at 21°C)
Source tissue: fibroblast
Names used: acid beta-glucosidase; Cerezyme (commercial preparation); glucocerebrosidase

Mata, I.F.; Samii, A.; Schneer, S.H.; Roberts, J.W.; Griffith, A.; Leis, B.C.; Schellenberg, G.D.; Sidransky, E.; Bird, T.D.; Leverenz, J.B.; Tsuang, D.; Zabetian, C.P. Glucocerebrosidase gene mutations: a risk factor for Lewy body disorders (2008), Arch. Neurol., 65, 379-382.
Organisms: Homo sapiens
Protein: patients with Parkinson's disease and patients with demetia with Lewis bodies
Variants: L444P (mutation isolated from patient with Gaucher disease. Examination of the frequency of L444P mutation in patients with Parkinson's disease and patients with demetia with Lewis bodies); N370S (mutation isolated from patient with Gaucher disease. Examination of the frequency of N370S mutation in patients with Parkinson's disease and patients with demetia with Lewis bodies)
Application: medicine (glucocerebrosidase mutations exert a large effect on susceptibility for Lewis body disorders at the individual level but are associated with a modest population-attributable risk in individuals of European ancestry)

Kornhaber, G.J.; Tropak, M.B.; Maegawa, G.H.; Tuske, S.J.; Coales, S.J.; Mahuran, D.J.; Hamuro, Y. Isofagomine induced stabilization of glucocerebrosidase (2008), ChemBioChem, 9, 2643-2649.
Organisms: Homo sapiens
Protein: GBA1 (P04062)
Inhibitors (-): isofagomine (competitive inhibition and role as a pharmacological chaperone. A hydrogen bonding network is formed between isofagomine and active site residues resulting in greater global stability and a shift in the melting curve by 15 degrees. Isofagomine enhances mutant enzyme activity in pre-treated N370S/N370S and F213L/L444P patient fibroblasts with Gaucher disease)
Variants: F213L (isofagomine enhances mutant enzyme activity in pre-treated N370S/N370S and F213L/L444P patient fibroblasts with Gaucher disease); L444P (isofagomine enhances mutant enzyme activity in pre-treated N370S/N370S and F213L/L444P patient fibroblasts with Gaucher disease); N370S (isofagomine enhances mutant enzyme activity in pre-treated N370S/N370S and F213L/L444P patient fibroblasts with Gaucher disease)
Application: medicine (isofagomine enhances mutant enzyme activity in pre-treated N370S/N370S and F213L/L444P patient fibroblasts with Gaucher disease)

Tropak, M.B.; Kornhaber, G.J.; Rigat, B.A.; Maegawa, G.H.; Buttner, J.D.; Blanchard, J.E.; Murphy, C.; Tuske, S.J.; Coales, S.J.; Hamuro, Y.; Brown, E.D.; Mahuran, D.J. Identification of pharmacological chaperones for Gaucher disease and characterization of their effects on beta-glucocerebrosidase by hydrogen/deuterium exchange mass spectrometry (2008), ChemBioChem, 9, 2650-2662.
Organisms: Homo sapiens
Substrates and products: 4-methylumbelliferyl-beta-D-glucopyranoside + H2O -> methylumbelliferone + glucose
Inhibitors (-): 5-((4-methylphenyl)thio)-quinazoline 2,4-diamine (inhibition of wild-type enzyme and chaperone function on mutant enzyme. Treated fibroblasts from patients with Gaucher disease show decreased levels of enzyme in their endoplasmic reticulum and increased levels in lysosomes. Compound stabilizes a domain III active-site loop); 5-(3,5-dichlorophenoxy)-N-(4-pyridinyl)-2-furamide (inhibition of wild-type enzyme and chaperone function on mutant enzyme. Treated fibroblasts from patients with Gaucher disease show decreased levels of enzyme in their endoplasmic reticulum and increased levels in lysosomes. Compound stabilizes a domain III active-site loop)
IC50: 0.0047 mM for 5-(3,5-dichlorophenoxy)-N-(4-pyridinyl)-2-furamide (pH 5.5, 37°C); 0.0078 mM for 5-((4-methylphenyl)thio)-quinazoline 2,4-diamine (pH 5.5, 37°C)
Variants: F213I (inhibitors 5-((4-methylphenyl)thio)-quinazoline 2,4-diamine and 5-(3,5-dichlorophenoxy)-N-(4-pyridinyl)-2-furamide raise the levels of functional GCase 1.5-2.5-fold in N370S or F213I Gaucher disease fibroblasts. Treated fibroblasts from patients with Gaucher disease show decreased levels of enzyme in their endoplasmic reticulum and increased levels in lysosomes. Compound stabilizes a domain III active-site loop); N370S (inhibitors 5-((4-methylphenyl)thio)-quinazoline 2,4-diamine and 5-(3,5-dichlorophenoxy)-N-(4-pyridinyl)-2-furamide raise the levels of functional GCase 1.5-2.5-fold in N370S or F213I Gaucher disease fibroblasts. Treated fibroblasts from patients with Gaucher disease show decreased levels of enzyme in their endoplasmic reticulum and increased levels in lysosomes. Compound stabilizes a domain III active-site loop)
Application: medicine (inhibitors 5-((4-methylphenyl)thio)-quinazoline 2,4-diamine and 5-(3,5-dichlorophenoxy)-N-(4-pyridinyl)-2-furamide raise the levels of functional GCase 1.52.5-fold in N370S or F213I Gaucher disease fibroblasts. Treated fibroblasts from patients with Gaucher disease show decreased levels of enzyme in their endoplasmic reticulum and increased levels in lysosomes. Compound stabilizes a domain III active-site loop)

Emre, S.; Guerakan, F.; Yuece, A.; Rolf, A.; Scott, R.; Ozen, H. Molecular analysis of Turkish Gaucher disease patients: identification of novel mutations in glucocerebrosidase (GBA) gene (2008), Eur. J. Med. Genet., 51, 315-321.
Organisms: Homo sapiens
Protein: Turkish patients with Gaucher disease
Variants: 303-305delCAC (mutation identified in a homozygous state in one patient of Gaucher disease type 1 or 3); L296V (mutation associated with the severe phenotype of type 1 Gaucher disease); L444P (mutation responsible for Gaucher disease in 42% of patients tested); N370S (mutation responsible for Gaucher disease in 30% of patients tested); S356F (mutation associated with the severe phenotype of type 1 Gaucher disease)
Application: medicine (mutations N370S and L444P are the most prevalent among patients with Gaucher disease. Two missense changes S356F, L296V are associated with the severe phenotype of type 1 Gaucher disease. Mutation 303e305delCAC was identified in a homozygous state in one patient type 1 or type 3)

Goker-Alpan, O.; Wiggs, E.A.; Eblan, M.J.; Benko, W.; Ziegler, S.G.; Sidransky, E.; Schiffmann, R. Cognitive outcome in treated patients with chronic neuronopathic Gaucher disease (2008), J. Pediatr., 153, 89-94.
Organisms: Homo sapiens
Protein: children with chronic neuronopathic Gaucher disease
Application: medicine (study on children with type 3 Gaucher disease who had received enzyme replacement therapy or a bone marrow transplant. 60% of subjects have intelectual skills below average with significant discrepancies between verbal and performance IQ. No correlation between intelligence measures and genotype or the extent of systemic involvement. The dosage, age at initiation, and the length of enzyme replacement therapy had no significant effect on IQ scores)

Parnetti, L.; Balducci, C.; Pierguidi, L.; De Carlo, C.; Peducci, M.; DAmore, C.; Padiglioni, C.; Mastrocola, S.; Persichetti, E.; Paciotti, S.; Bellomo, G.; Tambasco, N.; Rossi, A.; Beccari, T.; Calabresi, P. Cerebrospinal fluid beta-glucocerebrosidase activity is reduced in dementia with Lewy Bodies (2009), Neurobiol. Dis., 34, 484-486.
Organisms: Homo sapiens
Application: medicine (determination of the activity of alpha-mannosidase, beta-mannosidase, beta-glucocerebrosidase, beta-galactosidase and beta-hexosaminidase in cerebrospinal fluid of patients suffering from dementia with Lewis bodies, Alzheimer's disease, fronto-temporal dementia and controls. beta-Glucocerebrosidase activity is selectively reduced in dementia with Lewis bodies, further suggesting that this enzyme might specifically be impaired in synucleinopathies)

Clark, L.N.; Kartsaklis, L.A.; Wolf Gilbert, R.; Dorado, B.; Ross, B.M.; Kisselev, S.; Verbitsky, M.; Mejia-Santana, H.; Cote, L.J.; Andrews, H.; Vonsattel, J.P.; Fahn, S.; Mayeux, R.; Honig, L.S.; Marder, K. Association of glucocerebrosidase mutations with dementia with lewy bodies (2009), Arch. Neurol., 66, 578-583.
Organisms: Homo sapiens
Substrates and products: glucosylceramide + H2O -> beta-D-glucose + ceramide
Source tissue: brain
Variants: D409H (the GBA mutation is associated with severe Lewy body disorder); E326K (the GBA mutation is associated with Lewy body disorder); E326K/N188R (the GBA mutation is associated with Lewy body disorder); E388K (the GBA mutation is associated with Lewy body disorder); G389V (the GBA mutation is associated with Lewy body disorder); H255Q (the GBA mutation is associated with severe Lewy body disorder); L444P (the GBA mutation is associated with severe Lewy body disorder); N370S (the GBA mutation is associated with mild Lewy body disorder); P171P (the GBA mutation is associated with Lewy body disorder); R463C (the GBA mutation is associated with severe Lewy body disorder); R496H (the GBA mutation is associated with mild Lewy body disorder); T369M (the GBA mutation is associated with Lewy body disorder); W184R (the GBA mutation is associated with Lewy body disorder)
Application: medicine (GBA mutations are associated with pathologically purer Lewy body disorders, characterized by more extensive (cortical) Lewy body, and less severe Alzheimer disease pathological findings and are a useful marker for Lewy body disorders)
Names used: GBA; glucocerebrosidase

Pastores, G.M. Recombinant glucocerebrosidase (imiglucerase) as a therapy for Gaucher disease (2010), BioDrugs, 24, 41-47.
Organisms: Homo sapiens
Cloning: expressed in Chinese hamster ovary cells
Application: medicine (imiglucerase is used in enzyme replacement therapy for Gaucher disease)
Names used: GCR; glucocerebrosidase; Imiglucerase (a recombinant formulation of human glucocerebrosidase)

Schoenemann, W.; Gallienne, E.; Compain, P.; Ikeda, K.; Asano, N.; Martin, O.R. Synthesis of new beta-1-C-alkylated imino-L-iditols: A comparative study of their activity as beta-glucocerebrosidase inhibitors (2010), Bioorg. Med. Chem., 18, 2645-2650.
Organisms: Homo sapiens
Natural substrates and products: glucosylceramide + H2O -> beta-D-glucose + ceramide
Substrates and products: 4-nitrophenyl beta-D-glucopyranoside + H2O -> 4-nitrophenol + D-glucopyranose
Inhibitors (-): alpha-1-C-butyl-1-deoxynojirimycin; alpha-1-C-hexyl-1-deoxyimino-D-xylitol; alpha-1-C-hexyl-1-deoxynojirimycin; alpha-1-C-nonyl-1-deoxyimino-D-xylitol (strong inhibitor); alpha-1-C-propyl-1-deoxyimino-D-xylitol; alpha-1-C-propyl-1-deoxynojirimycin; beta-1-C-butyl-1,5-dideoxy-1,5-imino-L-iditol; beta-1-C-hexyl-1,5-dideoxy-1,5-imino-L-iditol; beta-1-C-propyl-1,5-dideoxy-1,5-imino-L-iditol; not inhibited by beta-1-C-(2,3-dihydroxypropyl)-1,5-dideoxy-1,5-imino-L-iditol
Ki: 2.2 mM for alpha-1-C-nonyl-1-deoxyimino-D-xylitol (in 0.15 M citrate-phosphate buffer (pH 5.5), 1% sodium taurocholate/Triton X-100, at 37°C)
IC50: 0.000019 mM for alpha-1-C-hexyl-1-deoxyimino-D-xylitol (in 0.15 M citrate-phosphate buffer (pH 5.5), 1% sodium taurocholate/Triton X-100, at 37°C); 0.00056 mM for alpha-1-C-propyl-1-deoxyimino-D-xylitol (in 0.15 M citrate-phosphate buffer (pH 5.5), 1% sodium taurocholate/Triton X-100, at 37°C); 0.0042 mM for alpha-1-C-hexyl-1-deoxynojirimycin (in 0.15 M citrate-phosphate buffer (pH 5.5), 1% sodium taurocholate/Triton X-100, at 37°C); 0.043 mM for beta-1-C-hexyl-1,5-dideoxy-1,5-imino-L-iditol (in 0.15 M citrate-phosphate buffer (pH 5.5), 1% sodium taurocholate/Triton X-100, at 37°C); 0.1 mM for alpha-1-C-butyl-1-deoxynojirimycin (in 0.15 M citrate-phosphate buffer (pH 5.5), 1% sodium taurocholate/Triton X-100, at 37°C); 0.147 mM for beta-1-C-butyl-1,5-dideoxy-1,5-imino-L-iditol (in 0.15 M citrate-phosphate buffer (pH 5.5), 1% sodium taurocholate/Triton X-100, at 37°C); 0.4 mM for alpha-1-C-propyl-1-deoxynojirimycin (in 0.15 M citrate-phosphate buffer (pH 5.5), 1% sodium taurocholate/Triton X-100, at 37°C); 0.487 mM for beta-1-C-propyl-1,5-dideoxy-1,5-imino-L-iditol (in 0.15 M citrate-phosphate buffer (pH 5.5), 1% sodium taurocholate/Triton X-100, at 37°C)
Names used: beta-glucocerebrosidase; Ceredase (commercial preparation); Gcase